A lipid-related gene of Macaca mulatta (LIPID MAPS Proteome Database).

EC Number: 2.3.2.2
Summary: required in the glutathione metabolism [RGD, Feb 2006]
KEGG pathways: Arachidonic acid metabolism; Cyanoamino acid metabolism; Glutathione metabolism; Taurine and hypotaurine metabolism
GO function: gamma-glutamyltransferase activity (IDA); glutathione hydrolase activity (ISS)
GO process: aging (IEP); cellular response to oxidative stress (IEP); glutamate metabolic process (ISS); glutathione biosynthetic process (IEA); glutathione catabolic process (ISS); peptide modification (IDA); response to estradiol (IEP); response to lipopolysaccharide (IEP); response to tumor necrosis factor (IEP); zymogen activation (ISS)
GO component: extracellular space (IDA); integral component of plasma membrane (TAS); plasma membrane (ISS)
Domains: Gamma-glutamyltranspeptidase; Nucleophile aminohydrolases, N-terminal

Together, these records describe Ggt1, gamma-glutamyltransferase 1 (Macaca mulatta).